EC 5.3.3 (BRENDA)
KEGG pathways: Arachidonic acid metabolism; Biosynthesis of secondary metabolites; Microbial metabolism in diverse environments; Monoterpenoid biosynthesis; Tyrosine metabolism; alpha-Linolenic acid metabolism
MetaCyc pathways: 11-cis-3-hydroxyretinal biosynthesis; 2-methylcitrate cycle II; 4-methylcatechol degradation (ortho cleavage); 7-dehydroporiferasterol biosynthesis; C20 prostanoid biosynthesis; benzoyl-CoA degradation I (aerobic); bryostatin biosynthesis; domoic acid biosynthesis; ergosterol biosynthesis II; ergotamine biosynthesis; menthol biosynthesis; myo-inositol degradation II; the visual cycle (insects); traumatin and (Z)-3-hexen-1-yl acetate biosynthesis